Ubiquitin carboxyl-terminal hydrolase 2 (gene USP2, UniProt O75604, HMDBP11576, locus 11q23.3); also called 41 kDa ubiquitin-specific protease, Deubiquitinating enzyme 2, Ubiquitin thiolesterase 2, Ubiquitin-specific-processing protease 2

Organism: Homo sapiens
Type: enzyme
EC: 3.4.19.12
Location: Isoform 4:Nucleus
General function: Involved in ubiquitin thiolesterase activity
Specific function: Hydrolase that deubiquitinates polyubiquitinated target proteins such as MDM2, MDM4 and CCND1. Isoform 1 and isoform 4 possess both ubiquitin-specific peptidase and isopeptidase activities. Deubiquitinates MDM2 without reversing MDM2-mediated p53/TP53 ubiquitination and thus indirectly promotes p53/TP53 degradation and limits p53 activity. Has no deubiquitinase activity against p53/TP53. Prevents MDM2-mediated degradation of MDM4. Plays a role in the G1/S cell-cycle progression in normal and cancer cells. Plays a role in the regulation of myogenic differentiation of embryonic muscle cells
Domains: UCH (PF00443)

Associated metabolites:
Water

Gene Ontology:
Function: ubiquitin thiolesterase activity; hydrolase activity, acting on ester bonds; thiolester hydrolase activity; hydrolase activity; catalytic activity
Process: metabolic process; macromolecule catabolic process; ubiquitin-dependent protein catabolic process; modification-dependent protein catabolic process; modification-dependent macromolecule catabolic process; cellular macromolecule catabolic process; catabolic process

References:
PMID 14702039, PMID 15489334, PMID 16554811, PMID 19917254, PMID 17290220, PMID 19838211, PMID 20403044, PMID 16905103